Nicotinate and nicotinamide metabolism

ModelSEED model template for human. Each reaction is followed by the functional roles that bring it into a model.

H2O + NAD <=> H+ + Nicotinamide + ADPribose (rxn00075; gapfilling)
H2O + Nicotinamide => NH3 + Niacin (rxn00938; conditional)
  requires: Nicotinamidase (EC 3.5.1.19)
H2O + NADP + Niacin <=> NADPH + H+ + 6-Hydroxynicotinate (rxn01261; conditional)
H2O + O2 + 6-Hydroxynicotinate <=> H2O2 + 2,6-Dihydroxynicotinate (rxn04998; conditional)
  requires: 6-hydroxynicotinate dehydrogenase (EC 1.17.3.3)
H2O + O2 + 2,6-Dihydroxynicotinate <=> CO2 + Formate + H+ + Maleamate (rxn07773; gapfilling)
NH3 + Maleate <=> H2O + Maleamate (rxn02523; conditional)
H2O + N-Formyl maleamic acid <=> Formate + H+ + Maleamate (rxn12748; conditional)
H2O + NAD => AMP + 2 H+ + Nicotinamide ribonucleotide (rxn00076; conditional)
ATP + H+ + Nicotinamide ribonucleotide <=> NAD + PPi (rxn00105; conditional)
  requires: Nicotinamide-nucleotide adenylyltransferase, NadM family (EC 2.7.7.1) OR Nicotinamide-nucleotide adenylyltransferase, NadR family (EC 2.7.7.1) OR Nicotinamide-nucleotide adenylyltransferase (EC 2.7.7.1) OR nicotinate-nucleotide adenylyltransferase (EC 2.7.7.18)
ATP + NAD <=> NADP + ADP + H+ (rxn00077; conditional)
  requires: NAD kinase (EC 2.7.1.23)
NAD + NADPH <=> NADH + NADP (rxn00083; conditional)
  requires: Soluble pyridine nucleotide transhydrogenase (EC 1.6.1.1) OR NAD(P) transhydrogenase alpha subunit (EC 1.6.1.2) OR NAD(P) transhydrogenase subunit beta (EC 1.6.1.2) OR NAD(P)+ transhydrogenase (B-specific) (EC 1.6.1.1)
H2O + NADP <=> NAD + Phosphate (rxn00088; conditional)
H2O + NADP <=> H+ + Nicotinamide + ADPribose 2'-phosphate (rxn00089; conditional)
  requires: NAD(P)+ nucleosidase (EC 3.2.2.6)
S-Adenosyl-L-methionine + Nicotinamide <=> S-Adenosyl-homocysteine + 1-Methylnicotinamide (rxn00939; conditional)
H2O + O2 + 1-Methylnicotinamide <=> H2O2 + H+ + 1-Methyl-4-pyridone-3-carboximide (rxn11592; conditional)
  requires: aldehyde oxidase (EC 1.2.3.1)
2,3-Dimethylmalate <=> Pyruvate + Propionate (rxn00987; conditional)
2,3-Dimethylmalate <=> H2O + Dimethylmaleic acid (rxn02202; conditional)
Methylitaconate <=> Dimethylmaleic acid (rxn02204; conditional)
2 H2O + 1,4,5,6-Tetrahydro-6-oxonicotinate <=> NH3 + 2-Formylglutarate (rxn07774; conditional)
NADH + H+ + 2-Formylglutarate <=> NAD + (S)-2-(Hydroxymethyl)glutarate (rxn07775; conditional)
  requires: 2-hydroxymethylglutarate dehydrogenase (EC 1.1.1.291)
(S)-2-(Hydroxymethyl)glutarate <=> H2O + 2-Methyleneglutarate (rxn07776; gapfilling)
2-Methyleneglutarate <=> Methylitaconate (rxn02756; conditional)
H2O + A + (R)-Nicotine <=> (S)-6-Hydroxynicotine + AH2 (rxn15375; gapfilling)
H2O + O2 + (S)-6-Hydroxynicotine <=> H2O2 + 6-Hydroxypseudooxynicotine (rxn02292; conditional)
  requires: (S)-6-hydroxynicotine oxidase (EC 1.5.3.5)
O2 + 2 6-Hydroxypseudooxynicotine <=> 2 2,6-Dihydroxypseudooxynicotine (rxn07345; conditional)
H2O + 2,6-Dihydroxypseudooxynicotine <=> H+ + 2,6-Dihydroxypyridine + 4-Methylaminobutyrate (rxn07346; conditional)
NADH + O2 + H+ + 2,6-Dihydroxypyridine <=> H2O + NAD + 2,3,6-Trihydroxypyridine (rxn02881; conditional)
O2 + 2,3,6-Trihydroxypyridine <=> CO2 + H+ + Maleamate (rxn07739; gapfilling)
H2O + A + (R)-Nicotine <=> (R)-6-Hydroxynicotine + AH2 (rxn15709; gapfilling)
H2O + O2 + (R)-6-Hydroxynicotine <=> H2O2 + 6-Hydroxypseudooxynicotine (rxn04956; conditional)
2 H2O + 6-Hydroxypseudooxynicotine => 5 H+ + Methanamine + 6-Hydroxy-3-succinoylpyridine (rxn16313; gapfilling)
4-Oxobutanoate + 2,5-Dihydroxypyridine => H2O + 6-Hydroxy-3-succinoylpyridine (rxn16314; gapfilling)
O2 + 2,5-Dihydroxypyridine <=> H+ + N-Formyl maleamic acid (rxn12749; conditional)
  requires: 2,5-dihydroxypyridine 5,6-dioxygenase (EC 1.13.11.9)
ATP + NH3 + Deamido-NAD => NAD + PPi + AMP + H+ (rxn00138; conditional)
  requires: NAD synthetase (EC 6.3.1.5)
H2O + ATP + L-Glutamine + Deamido-NAD => NAD + PPi + AMP + L-Glutamate + H+ (rxn00190; conditional)
  requires: Glutamine amidotransferase chain of NAD synthetase
O2 + L-Aspartate => H2O2 + Iminoaspartate (rxn00338; conditional)
  requires: L-aspartate oxidase (EC 1.4.3.16)
Glycerone-phosphate + Iminoaspartate => 2 H2O + Phosphate + H+ + Quinolinate (rxn02988; conditional)
  requires: Quinolinate synthetase (EC 4.1.99.-)
2 H+ + PRPP + Quinolinate => CO2 + PPi + Nicotinate ribonucleotide (rxn02402; conditional)
  requires: Quinolinate phosphoribosyltransferase [decarboxylating] (EC 2.4.2.19)
H2O + ATP + PRPP + Niacin <=> ADP + Phosphate + PPi + Nicotinate ribonucleotide (rxn08981; gapfilling)
PPi + Nicotinate ribonucleotide <=> H+ + PRPP + Niacin (rxn01265; conditional)
  requires: Nicotinate phosphoribosyltransferase (EC 2.4.2.11)
S-Adenosyl-L-methionine + Niacin <=> S-Adenosyl-homocysteine + Gynesine (rxn01262; conditional)
  requires: nicotinate N-methyltransferase (EC 2.1.1.7)
H2O + Nicotinamide ribonucleotide <=> H+ + ribose-5-phosphate + Nicotinamide (rxn00940; conditional)
  requires: NMN nucleosidase (EC 3.2.2.14)
PPi + Nicotinamide ribonucleotide <=> H+ + PRPP + Nicotinamide (rxn00941; conditional)
  requires: Nicotinamide phosphoribosyltransferase (EC 2.4.2.12)
Phosphate + N-Ribosylnicotinamide <=> H+ + Nicotinamide + Ribose 1-phosphate (rxn01646; conditional)
  requires: Purine nucleoside phosphorylase (EC 2.4.2.1) OR N-Ribosylnicotinamide phosphorylase (EC 2.4.2.1) OR purine-nucleoside phosphorylase (EC 2.4.2.1)
Phosphate + Nicotinate D-ribonucleoside <=> H+ + Niacin + Ribose 1-phosphate (rxn01647; conditional)
  requires: Purine nucleoside phosphorylase (EC 2.4.2.1) OR purine-nucleoside phosphorylase (EC 2.4.2.1)
H+ + Niacin + 1-Methylpyrrolinium <=> CO2 + Nicotine (rxn02053; gapfilling)
H2O + Nicotine + A <=> (S)-6-Hydroxynicotine + AH2 (rxn15374; gapfilling)
H2O + N-Ribosylnicotinamide <=> H+ + D-Ribose + Nicotinamide (rxn00942; conditional)
H2O + Nicotinamide ribonucleotide <=> NH3 + Nicotinate ribonucleotide (rxn01669; conditional)
ATP + H+ + Nicotinate ribonucleotide <=> PPi + Deamido-NAD (rxn02155; conditional)
  requires: Nicotinate-nucleotide adenylyltransferase (EC 2.7.7.18) OR nicotinate-nucleotide adenylyltransferase (EC 2.7.7.18)
H2O + Deamido-NAD <=> AMP + 2 H+ + Nicotinate ribonucleotide (rxn02154; conditional)
H2O + Nicotinate ribonucleotide => Phosphate + Nicotinate D-ribonucleoside (rxn02400; conditional)
  requires: 5'-nucleotidase (EC 3.1.3.5)
ADP + H+ + Nicotinate ribonucleotide <=> ATP + Nicotinate D-ribonucleoside (rxn02401; conditional)
H2O + Nicotinamide ribonucleotide => Phosphate + N-Ribosylnicotinamide (rxn01670; conditional)
  requires: 5'-nucleotidase (EC 3.1.3.5) OR NMN phosphatase (EC 3.1.3.5)
ATP + N-Ribosylnicotinamide <=> ADP + H+ + Nicotinamide ribonucleotide (rxn01671; conditional)
  requires: Ribosylnicotinamide kinase (EC 2.7.1.22) OR Ribosylnicotinamide kinase, eukaryotic (EC 2.7.1.22)
H2O + Nicotinamide ribonucleotide => H+ + Nicotinamide + alpha-D-Ribose 5-phosphate (rxn15164; gapfilling)
NADP + L-Aspartate => NADPH + H+ + Iminoaspartate (rxn05117; conditional)
  requires: L-Aspartate dehydrogenase (EC 1.4.1.21)
NAD + L-Aspartate => NADH + H+ + Iminoaspartate (rxn05119; conditional)
  requires: L-Aspartate dehydrogenase (EC 1.4.1.21)
2 H+ + 6-Hydroxynicotinate + Reducedferredoxin <=> 1,4,5,6-Tetrahydro-6-oxonicotinate + Oxidizedferredoxin (rxn06329; conditional)
2,6-Dihydroxypseudooxynicotine <=> H2O + H+ + 2,6-Dihydroxy-N-methylmyosmine (rxn07737; gapfilling)
H2O + O2 + 1-Methylnicotinamide <=> H2O2 + H+ + N'-Methyl-2-pyridone-5-carboxamide (rxn11917; conditional)
  requires: aldehyde oxidase (EC 1.2.3.1)
ATP + Glycine + Niacin <=> PPi + AMP + H+ + Nicotinurate (rxn11953; gapfilling)
2 O2 + 2 2,3,6-Trihydroxypyridine <=> 2 H2O2 + H+ + Blue pigment (rxn12015; gapfilling)
NADH + O2 + 2 H+ + 6-Hydroxynicotinate <=> H2O + NAD + CO2 + 2,5-Dihydroxypyridine (rxn12746; conditional)
H2O + N-Ribosylnicotinamide => H+ + Nicotinamide + beta-D-Ribofuranose (rxn15165; gapfilling)
H2O + Nicotine + A <=> (R)-6-Hydroxynicotine + AH2 (rxn15708; gapfilling)
H2O + Niacin + 2 Ferricytochrome <=> 2 H+ + 2 Ferrocytochrome + 6-Hydroxynicotinate (rxn16315; gapfilling)
H2O + O2 + 4-Methylaminobutyrate => H2O2 + Formaldehyde + GABA (rxn23355; gapfilling)